MIR18A (microRNA 18a)
Signalling relations curated in SPIKE. Organism: Homo sapiens.

- Member of: mir-17 (family)
- Upstream: HNRNPA1 activates (+) MIR18A [Guil 2007, PMID 17558416] [Gregory 2004, PMID 15531877]
- Downstream: MIR18A inhibits (-) BCL2L11. Western blot [Doebele 2010, PMID 20299512]
- Downstream: MIR18A inhibits (-) THBS1. Western blot [Doebele 2010, PMID 20299512]
- Downstream: MIR18A inhibits (-) CCN2. Luciferase activity assay [Ernst 2010, PMID 20305691]
- Downstream: MIR18A inhibits (-) ESR1. Luciferase activity assay [Loven 2010, PMID 20080637]